A human network variation map (an asterisk marks a variant)

Members
* IL1-IL1R-JNK signaling pathway (N00188): IL1 -> IL1R -> MYD88 -> IRAK1/4 -> TRAF6 -> TAB1/2/3 -> TAK1 -> MKK4/7 -> JNK -> AP1
* Metals to JNK signaling pathway (N01407): Metals -> ROS -> MAP3K5 -> MKK4/7 -> JNK -> AP1
* KSHV K15 to JNK signaling pathway (N00189): K15 -> MKK4/7
* IL1-IL1R-p38 signaling pathway (N00186): IL1 -> IL1R -> MYD88 -> IRAK1/4 -> TRAF6 -> TAB1/2/3 -> TAK1 -> MKK3/6 -> MAPK14 -> MK2 -| TTP
* KSHV Kaposin B to p38 signaling pathway (N00187): MAPK14 -> (MK2+K12) -| TTP

The map described above: Other MAPK signaling (cancer)
KEGG network variation map nt06211, Homo sapiens
Category: Disease view; Cancer signaling
